Literature:
Xanthine metabolism in Bacillus subtilis: characterization of the xpt-pbuX operon and evidence for purine- and nitrogen-controlled expression of genes involved in xanthine salvage and catabolism. Christiansen LC Journal of bacteriology 1997 Apr, PMID 9098051
Definition of a second Bacillus subtilis pur regulon comprising the pur and xpt-pbuX operons plus pbuG, nupG (yxjA), and pbuE (ydhL). Johansen LE Journal of bacteriology 2003 Sep, PMID 12923093

These are the curators' notes on the SEED subsystem Xanthine Metabolism in Bacteria.